The COP9 Signalosome regulates seed germination by facilitating protein degradation of RGL2 and ABI5
The COP9 Signalosome regulates seed germination by facilitating protein degradation of RGL2 and ABI5. Dan Jin, et al. PLoS Genet. 2018 Feb;14(2):e1007237. PMC5834205, F8

A model indicating the targets of the CSN and CSN5A in the GA- and ABA- regulated seed germination pathway. The CSN complex (or CSN1) promotes germination by facilitating SCF-mediated degradation of RGL2 DELLA repressor. CSN5A, independently from the CSN complex, is involved in the turnover of ABI5, which acts downstream of RGL2. ABI5 appears to have a role in stabilizing RGL2, while RGL2 has been reported to activate ABI5 expression directly and by inducing ABA synthesis.

Text mining of the figure suggests these Homo sapiens genes: RGL2
